imidacloprid
Caenorhabditis elegans, Comparative Toxicogenomics Database, MeSH C082359

Imidacloprid results in increased expression of mRNA:
- cyp-29A2, cyp-33C1, cyp-34A10, cyp-34A7, cyp-34A9, cyp-35A3, cyp-35A4, cyp-35A5, cyp-35B2, ugt-25, ugt-33, ugt-36, ugt-37 (PMID 23922869)
